L-tryptophan degradation via kynurenine pathway in Xenopus laevis (African clawed frog)

Class: Amino-acid degradation

Sub-pathway: L-kynurenine from L-tryptophan
Step 1 of 2: Tryptophan 2,3-dioxygenase, gene tdo2, UniProt Q5U4U6, EC 1.13.11.11
  L-tryptophan + O2 = N-formyl-L-kynurenine [RHEA:24536]
  Cofactors: heme
  Evidence for the pathway: by sequence model
